C1x-C5x:*-O5x:C1x+C8y-C1x+C8y
KEGG reaction class RC03512 (atom-type changes at the reaction centre, the different atoms and the matched atoms)

Substrate-product pairs
Ferruginol / Sugiol
11-Hydroxyferruginol / 11-Hydroxysugiol

Reactions
Ferruginol + 2 [Reduced NADPH---hemoprotein reductase] + 2 Oxygen <=> Sugiol + 2 [Oxidized NADPH---hemoprotein reductase] + 3 H2O (R11977)
11-Hydroxyferruginol + 2 [Reduced NADPH---hemoprotein reductase] + 2 Oxygen <=> 11-Hydroxysugiol + 2 [Oxidized NADPH---hemoprotein reductase] + 3 H2O (R11990)

Pathways
Diterpenoid biosynthesis (rn00904)
Biosynthesis of secondary metabolites (rn01110)

Orthologs
ferruginol monooxygenase / sugiol synthase [EC:1.14.14.60 1.14.14.65] (K22635)
